Organism: Staphylococcus aureus (strain MW2)

Sub-pathway: 2-amino-4-hydroxy-6-hydroxymethyl-7,8-dihydropteridine diphosphate from 7,8-dihydroneopterin triphosphate
Step 3 of 4: Dihydroneopterin aldolase, gene folB (MW0470), UniProt P64147, EC 4.1.2.25, 5.1.99.8
  7,8-dihydroneopterin = 6-hydroxymethyl-7,8-dihydropterin + glycolaldehyde [RHEA:10540]
  7,8-dihydroneopterin = 7,8-dihydromonapterin [RHEA:45328]

Sub-pathway: 7,8-dihydrofolate from 2-amino-4-hydroxy-6-hydroxymethyl-7,8-dihydropteridine diphosphate and 4-aminobenzoate
Step 1 of 2: Dihydropteroate synthase, gene folP (MW0469), UniProt Q8NXZ2, EC 2.5.1.15
  (7,8-dihydropterin-6-yl)methyl diphosphate + 4-aminobenzoate = 7,8-dihydropteroate + diphosphate [RHEA:19949]
  Cofactors: Mg(2+)
  Function: Catalyzes the condensation of para-aminobenzoate (pABA) with 6-hydroxymethyl-7,8-dihydropterin diphosphate (DHPt-PP) to form 7,8-dihydropteroate (H2Pte), the immediate precursor of folate derivatives.

Sub-pathway: 5,6,7,8-tetrahydrofolate from 7,8-dihydrofolate
Step 1 of 1: Dihydrofolate reductase, gene folA (MW1316), UniProt Q8NWQ9, EC 1.5.1.3
  (6S)-5,6,7,8-tetrahydrofolate + NADP(+) = 7,8-dihydrofolate + NADPH + H(+) [RHEA:15009]
  Function: Key enzyme in folate metabolism. Catalyzes an essential reaction for de novo glycine and purine synthesis, and for DNA precursor synthesis (By similarity).

Pathway: tetrahydrofolate biosynthesis (cofactor biosynthesis) in Staphylococcus aureus (strain MW2).
